A KEGG ortholog group

## Functional classification
- KEGG Orthology (KO) > Brite Hierarchies > Protein families: genetic information processing > Transcription factors
- Transcription factors > Eukaryotic type > Basic leucine zipper (bZIP) > ZIP only

Name of this ortholog: xylanolytic transcriptional activator XlnR
KEGG ortholog K21451
Symbol: XLNR

## References
- Tamayo EN et al. CreA mediates repression of the regulatory gene xlnR which controls the production of xylanolytic enzymes in Aspergillus nidulans. Fungal Genet Biol 45:984-93 (2008) PMID:18420433
